# Nuclear receptor subfamily 1 group D member 1 (gene NR1D1, UniProt P20393, HMDBP12681); also called Rev-erbA-alpha, V-erbA-related protein 1, EAR-1

Organism: Homo sapiens
Specific function: Transcriptional repressor which coordinates circadian rhythm and metabolic pathways in a heme-dependent manner. Integral component of the complex transcription machinery that governs circadian rhythmicity and forms a critical negative limb of the circadian clock by directly repressing the expression of core clock components ARTNL/BMAL1, CLOCK and CRY1. Also regulates genes involved in metabolic functions, including lipid and bile acid metabolism, adipogenesis, gluconeogenesis and the macrophage inflammatory response. Acts as a receptor for heme which stimulates its interaction with the NCOR1/HDAC3 corepressor complex, enhancing transcriptional repression. Recognizes two classes of DNA response elements within the promoter of its target genes and can bind to DNA as either monomers or homodimers, depending on the nature of the response element. Binds as a monomer to a response element composed of the consensus half-site motif 5'-[A/G]GGTCA-3' preceded by an A/T-rich 5' sequence (RevRE), or as a homodimer to a direct repeat of the core motif spaced by two nucleotides (RevDR-2). Acts as a potent competitive repressor of ROR alpha (RORA) function and regulates the levels of its ligand heme by repressing the expression of PPARGC1A, a potent inducer of heme synthesis. Regulates lipid metabolism by repressing the expression of APOC3 and by influencing the activity of sterol response element binding proteins (SREBPs); represses INSIG2 which interferes with the proteolytic activation of SREBPs which in turn govern the rhythmic expression of enzymes with key functions in sterol and fatty acid synthesis. Regulates gluconeogenesis via repression of G6PC1 and PEPCK and adipocyte differentiation via repression of PPARG. Regulates glucagon release in pancreatic alpha-cells via the AMPK-NAMPT-SIRT1 pathway and the proliferation, glucose-induced insulin secretion and expression of key lipogenic genes in pancreatic-beta cells. Positively regulates bile acid synthesis by increasing hepatic expression of CYP7A1 via repression of NR0B2 and NFIL3 which are negative regulators of CYP7A1. Modulates skeletal muscle oxidative capacity by regulating mitochondrial biogenesis and autophagy; controls mitochondrial biogenesis and respiration by interfering with the STK11-PRKAA1/2-SIRT1-PPARGC1A signaling pathway. Represses the expression of SERPINE1/PAI1, an important modulator of cardiovascular disease and the expression of inflammatory cytokines and chemokines in macrophages. Represses gene expression at a distance in macrophages by inhibiting the transcription of enhancer-derived RNAs (eRNAs). Plays a role in the circadian regulation of body temperature and negatively regulates thermogenic transcriptional programs in brown adipose tissue (BAT); imposes a circadian oscillation in BAT activity, increasing body temperature when awake and depressing thermogenesis during sleep. In concert with NR2E3, regulates transcriptional networks critical for photoreceptor development and function. In addition to its activity as a repressor, can also act as a transcriptional activator. In the ovarian granulosa cells acts as a transcriptional activator of STAR which plays a role in steroid biosynthesis. In collaboration with SP1, activates GJA1 transcription in a heme-independent manner. Represses the transcription of CYP2B10, CYP4A10 and CYP4A14 (By similarity). Represses the transcription of CES2 (By similarity). Represses and regulates the circadian expression of TSHB in a NCOR1-dependent manner (By similarity). Negatively regulates the protein stability of NR3C1 and influences the time-dependent subcellular distribution of NR3C1, thereby affecting its transcriptional regulatory activity (By similarity). Plays a critical role in the circadian control of neutrophilic inflammation in the lung; under resting, non-stress conditions, acts as a rhythmic repressor to limit inflammatory activity whereas in the presence of inflammatory triggers undergoes ubiquitin-mediated degradation thereby relieving inhibition of the inflammatory response (By similarity). Plays a key role in the circadian regulation of microglial activation and neuroinflammation; suppresses microglial activation through the NF-kappaB pathway in the central nervous system (By similarity). Plays a role in the regulation of the diurnal rhythms of lipid and protein metabolism in the skeletal muscle via transcriptional repression of genes controlling lipid and amino acid metabolism in the muscle (By similarity).
Domains: Hormone_recep (PF00104), zf-C4 (PF00105)

## Pathways
Circadian rhythm (map04710)

## Associated metabolites
Bile acid; Glucagon

## Gene Ontology
Biological process: negative regulation of inflammatory response; cell differentiation; glycogen biosynthetic process; regulation of lipid metabolic process; cholesterol homeostasis; circadian rhythm; cellular response to lipopolysaccharide; negative regulation of transcription, DNA-dependent; positive regulation of transcription, DNA-dependent; negative regulation of transcription from RNA polymerase II promoter; cellular response to tumor necrosis factor; transcription initiation from RNA polymerase II promoter; cellular response to interleukin-1; positive regulation of transcription from RNA polymerase II promoter; circadian regulation of gene expression; negative regulation of I-kappaB kinase/NF-kappaB cascade; cellular glucose homeostasis; regulation of fat cell differentiation; hormone-mediated signaling pathway; protein destabilization; regulation of circadian rhythm; negative regulation of cold-induced thermogenesis; circadian temperature homeostasis; negative regulation of astrocyte activation; negative regulation of microglial cell activation; negative regulation of neuroinflammatory response; negative regulation of toll-like receptor 4 signaling pathway; positive regulation of bile acid biosynthetic process; proteasomal protein catabolic process; regulation of circadian sleep/wake cycle; regulation of insulin secretion involved in cellular response to glucose stimulus; regulation of type B pancreatic cell proliferation; response to leptin
Cellular component: cytoplasm; nucleus; dendrite; nucleoplasm; dendritic spine; chromatin; nuclear body
Molecular function: zinc ion binding; heme binding; E-box binding; RNA polymerase II core promoter proximal region sequence-specific DNA binding; steroid hormone receptor activity; DNA-binding transcription factor activity, RNA polymerase II-specific; nuclear receptor activity; sequence-specific double-stranded DNA binding; transcription regulatory region sequence-specific DNA binding; DNA-binding transcription repressor activity, RNA polymerase II-specific; RNA polymerase II transcription regulatory region sequence-specific DNA binding; transcription corepressor binding

## References
PMID 15489334, PMID 1850510, PMID 2539258, PMID 24275569, PMID 1971514, PMID 12021280, PMID 15761026, PMID 16968709, PMID 16484495, PMID 17892483, PMID 18006707, PMID 19710360, PMID 20414452, PMID 20534529, PMID 21874017, PMID 22170608, PMID 21479263, PMID 22682217, PMID 22613952, PMID 22184247, PMID 23398316, PMID 24415752, PMID 26392558, PMID 27238018